Pathway figure: Canonical type I IFN signaling pathway
Paper: Targeting the Type I Interferon Pathway in Glomerular Kidney Disease: Rationale and Therapeutic Opportunities. James Tumlin, et al. Kidney Int Rep. 2025 Jan;10(1). PMC11725820, F1
Candidate Homo sapiens genes, from OCR of the figure and alias matching: IFNAR2, IFNAR1, JAK1, TYK2, STAT1, STAT2, IRF9, IFNK

Caption: Canonical type I IFN signaling pathway. GAS, gamma interferon-activated sequence; IFN, interferon; IFNAR, IFN-α receptor; IFNAR1, INFAR subunit 1; IFNAR2, IFNAR subunit 2; IRF, IFN regulatory factor; ISRE, IFN-stimulated response element; JAK1, Janus kinase 1; P, phosphate; STAT, signal transducer and activator of transcription; TYK, tyrosine kinase
